MARS1 (Homo sapiens): relations recorded in HumanCyc
The pairs below are inferred automatically from reactions and complexes. Any citations are for those, not for the pair itself.

MARS1 catalyses a step that follows the step catalysed by BHMT [PMID 8798461, 11714285, 18457970]; BHMT2 [PMID 11714285, 18230605]; KYAT1; METAP1 [PMID 7644482, 11714285, 16274222, 17114291, 17636946]; METAP2 [PMID 7644482, 8858118, 11714285, 16274222, 17114291, 17636946]; MOCS1 [PMID 11714285, 11891227, 15180982]; MTR [PMID 2407589, 8968737, 9013615, 10978155, 11714285]; SLC6A18 [PMID 19478081]; TYW1.
MARS1 catalyses a step that precedes the step catalysed by AK1; AK2 [PMID 5484814, 6182143, 8052601, 8078941, 8188258, 8449960 and 5 more]; AK3; AK4; AK5 [PMID 10215863]; AK7; AK8; AMPD1 [PMID 1429593, 8052601, 8078941, 8188258, 8449960, 9278442 and 5 more]; AMPD2 [PMID 1429593, 7646062, 8052601, 8078941, 8188258, 8449960 and 7 more]; AMPD3 [PMID 1429593, 8052601, 8078941, 8188258, 8449960, 9278442 and 5 more]; NT5C1A [PMID 8967393, 11133996]; NT5C1B [PMID 8052601, 8078941, 8188258, 8449960, 9278442, 11690631 and 5 more]; NT5C2; NT5C3A; NT5E.